Increase, TNF leads to Decrease, GLUT4
Key event relationship 2528, AOP-Wiki
Upstream event: Increase, TNF
Downstream event: Decrease, GLUT4

Part of:
- Increased tumor necrosis factor (TNF) leading to increased risk of gestational diabetes mellitus (GDM) (AOP 431)